SynGO synapse annotation of Iqsec1
GO-CAM causal activity model. Organism: Mus musculus.
Rationale: GEP100/BRAG2/IQSEC1 localizes to glutamatergic postsynaptic specializations in the inner plexiform layer of the mouse retina. Immunohistochemical analysis demonstrated a strong co-localization of the immunoreactivity of BRAG2 with PSD-95 (Fig. 5A-E) and AMPA receptors (Fig. 5K-O), but not with gephrin, a marker of inhibitory postsynapses (Fig. 5F-J). The presence of BRAG2 at excitatory postsynapses was confirmed by pre-embedding immuno EM, showing that BRAG2 localizes to AMPA-containing postsynaptic processes receiving input from glutamatergic bipolar ribbon synapses in the IPL (Fig. 7). The guinea pig antibody against BRAG2 was generated in the study and tested for its specificity by Western Blot and by ICC after expression of the protein in COS-7 cells (Fig. 1). The antibody detects three BRAG2 isoforms or slice variants, but exhibits no cross-reactivity with BRAG1 or -3.. Experimental description: Under deep anesthesia with pentobarbital, C57BL/6 mice were decapitated and the eyes were quickly enucleated.

Annotated activities:
1. activity of Iqsec1 [confocal microscopy, electron microscopy, immunodetection assay: PMID 22886754]
   occurs in: postsynaptic density, intracellular component (part of glutamatergic synapse (part of retina)) [PMID 22886754]

Gene products: Iqsec1